Reactions and enzymes of one metabolic pathway
1. Acetone cyanhydrin = Cyanide + acetone
   enzyme: aliphatic (R)-hydroxynitrile lyase (EC 4.1.2.46); (S)-hydroxynitrile lyase (EC 4.1.2.47)
   note: natural substrates
   ids: KEGG R01553; MetaCyc ACETONE-CYANHYDRIN-LYASE-RXN; SABIO-RK 1710; BRENDA BS1762
2. linamarin + H2O = D-glucose + acetone cyanohydrin
   enzyme: amygdalin beta-glucosidase (EC 3.2.1.117); beta-glucosidase (EC 3.2.1.21) [Homo sapiens GBA3; Escherichia coli K-12 bglX; Arabidopsis thaliana BGLU1, BGLU2, BGLU3, BGLU4, BGLU5, BGLU6, BGLU7, BGLU8, BGLU9, BGLU10, BGLU11, BGLU12]
   note: natural substrates
   ids: MetaCyc RXN-5341; BRENDA BS361131
Gene names in square brackets are Swiss-Prot proteins with that EC number.

Pathway: linamarin degradation (MetaCyc pathway; reactions matched in BKMS-react)